Pathway: L-valine biosynthesis
Organism: Prochlorococcus marinus (strain AS9601)

Class: Amino-acid biosynthesis

Sub-pathway: L-valine from pyruvate
Step 2 of 4: Ketol-acid reductoisomerase (NADP(+)), gene ilvC (A9601_15141), UniProt A2BSN6, EC 1.1.1.86
  (2R)-2,3-dihydroxy-3-methylbutanoate + NADP(+) = (2S)-2-acetolactate + NADPH + H(+) [RHEA:22068]
  (2R,3R)-2,3-dihydroxy-3-methylpentanoate + NADP(+) = (S)-2-ethyl-2-hydroxy-3-oxobutanoate + NADPH + H(+) [RHEA:13493]
  Cofactors: Mg(2+)
  Function: Involved in the biosynthesis of branched-chain amino acids (BCAA). Catalyzes an alkyl-migration followed by a ketol-acid reduction of (S)-2-acetolactate (S2AL) to yield (R)-2,3-dihydroxy-isovalerate. In the isomerase reaction, S2AL is rearranged via a Mg-dependent methyl migration to produce 3-hydroxy-3-methyl-2-ketobutyrate (HMKB). In the reductase reaction, this 2-ketoacid undergoes a metal-dependent reduction by NADPH to yield (R)-2,3-dihydroxy-isovalerate.
  Evidence for the pathway: by sequence model
Step 3 of 4: Dihydroxy-acid dehydratase, gene ilvD (A9601_08361), UniProt A2BQQ9, EC 4.2.1.9
  (2R)-2,3-dihydroxy-3-methylbutanoate => 3-methyl-2-oxobutanoate + H2O [RHEA:24809]
  (2R,3R)-2,3-dihydroxy-3-methylpentanoate => (S)-3-methyl-2-oxopentanoate + H2O [RHEA:27694]
  Cofactors: [2Fe-2S] cluster, Mg(2+)
  Evidence for the pathway: by sequence model
